MNXR135629: calycosin,NADPH:oxygen oxidoreductase (methylenedioxy-bridge-forming)

Reaction: calycosin (MNXM1815) = pseudobaptigenin (MNXM3346)
Not balanced or not checked.
Compounds:
- calycosin (MNXM1815; chebi:77992), C16H11O5, charge -1, SMILES COC1=C(O)C=C(C2=COC3=C(C=CC([O-])=C3)C2=O)C=C1
- pseudobaptigenin (MNXM3346; chebi:78327), C16H9O5, charge -1, SMILES O=C1C(C2=CC3=C(C=C2)OCO3)=COC2=CC([O-])=CC=C12
EC numbers: 1.14.21.8 (Transferred entry: 1.14.19.63)

The same reaction in each source database:
- ModelSEED rxn07559 (calycosin,NADPH:oxygen oxidoreductase (methylenedioxy-bridge-forming); R07745; pseudobaptigenin synthase): Calycosin = 2 H+ + Pseudobaptigenin
